Host Cell Death and Modulation of Immune Response against Mycobacterium tuberculosis Infection
Host Cell Death and Modulation of Immune Response against Mycobacterium tuberculosis Infection. Annie Vu, et al. Int J Mol Sci. 2024 Jun;25(11). PMC11172987, F2

Mtb inhibition of IFN-associated receptor (IFNAR) signaling pathway, preventing nitric oxide production

Text mining of the figure suggests these Homo sapiens genes: IFNAR1, IFNAR2, JAK1, TYK2, STAT1, STAT2, IRF9
